Pathway figure: Proposed mechanism of TX's neuroprotection against Mn toxicity by upregulating REST expression via Wnt/Beta-catenin signaling in CAD neurons
Paper: Tamoxifen induces protection against manganese toxicity by REST upregulation via the ER-α/Wnt/β-catenin pathway in neuronal cells. Alexis Digman, et al. J Biol Chem. 2025 Jun;301(6). PMC12152632, F11
Candidate Homo sapiens genes, from OCR of the figure and alias matching: WNT3A, LRP5, LRP6, GPER1, REST

Caption: Schematic diagram of the proposed mechanism of TX's neuroprotection against Mn toxicity by upregulating REST expression via Wnt/β-catenin signaling in CAD neurons. TX activates the Wnt/β-catenin signaling pathway via ER-α, while Mn inhibits this pathway by dysregulating Wnt3a and Dkk-1. TX and Mn modulate GSK3β function by differentially phosphorylating GSK3β at S9 and/or Y216, leading to alteration of β-catenin levels in the cytosol and subsequent translocation to the nucleus. β-catenin forms a complex with TCF/LEF in the nucleus, which binds to WRE on the REST promoter, inducing REST transcription. These findings suggest that TX exerts neuroprotective effects against Mn toxicity by increasing REST via the ER-α/Wnt/β-catenin signaling pathway. Red: Mn-induced effects; blue: TX-induced effects
